Amisulbrom: biotransformation pathway (enviPath, EAWAG-SOIL)

In a soil degradation study the aerobic metabolism of [indole-14C] Amisulbrom and [triazole-14C] Amisulbrom were studied in a sandy loam soil for 120 days at 20 ± 2°C, following application of 0.1 mg a.s./kg (nominal), equivalent to a field application rate of 0.1 kg a.s./ha. The overall mass balance for the study was in the range 95.6 - 101.9% of the applied radioactivity (AR). The DT50 and DT90 values for degradation of [indole-14C] Amisulbrom and [triazole-14C] Amisulbrom were 87 and 288 days, and 106 and 352 days, respectively. The major metabolite detected was IT-4 (maximum of 20.7% AR at 91 days). All other metabolites, IT- 2, IT-5, IT-9, IT-11, IT-14 and one unidentified metabolite were present at lower levels (≤2.8% AR). The amount of extractable radioactivity declined from 100.4 and 97.0% AR at 0 days to 72.7 and 74.5% AR at 120 days for [indole-14C] Amisulbrom and [triazole-14C] Amisulbrom, respectively. Non-extractable radioactivity for [indole-14C] Amisulbrom and [triazole-14C] Amisulbrom increased to 26.4 and 22.8% AR at Day 120, respectively. The total CO2 released amounted to 0.9 and 0.1%, for [indole-14C] Amisulbrom and [triazole-14C] Amisulbrom respectively.